Caption: Annotated glutathione metabolism pathway with associated metabolite ion images by IR-MALDESI. Ion images are separated by disease classification respectively with orange, green, and pink boxes (sALS, control, C9Pos). Metabolomic conversions are indicated by arrows with white and/or purple circles based on protein detection. The number of circles with each arrow are indicative of the number of proteins involved in metabolite conversion as reported by KEGG database.
Paper: Interrogating the Metabolomic Profile of Amyotrophic Lateral Sclerosis in the Post-Mortem Human Brain by Infrared Matrix-Assisted Laser Desorption Electrospray Ionization (IR-MALDESI) Mass Spectrometry Imaging (MSI). Alexandria L. Sohn, et al. Metabolites. 2022 Nov;12(11):1096. PMC9696666, F6
Pathway figure: Interrogating the Metabolomic Profile of Amyotrophic Lateral Sclerosis in the Post-Mortem Human Brain by Infrared Matrix-Assisted Laser Desorption Electrospray Ionization (IR-MALDESI) Mass Spectrometry Imaging (MSI)
